2 reactions in ModelSEED biochemistry, ordered through shared intermediates.

1. rxn01383 | Ribitol:NAD+ 2-oxidoreductase | NAD + Ribitol <=> NADH + H+ + D-Ribulose | EC 1.1.1.56; dG'0 3.2 +/- 1.0 kcal/mol (openTECR)
2. rxn01114 | ATP:D-ribulose 5-phosphotransferase | ATP + D-Ribulose <=> ADP + H+ + D-Ribulose5-phosphate | EC 2.7.1.16, 2.7.1.47; dG'0 -5.2 +/- 0.5 kcal/mol (eQuilibrator)

Name of this MetaCyc pathway: ribitol degradation
Classes: Sugar Alcohol Degradation; Sugar Degradation; Sugar Derivative Degradation; Carbohydrate Degradation; Secondary Metabolite Degradation; Degradation/Utilization/Assimilation
Contained in: superpathway of pentose and pentitol degradation